Relations of Homo sapiens MIR1236 in Comparative Toxicogenomics Database, through Pathway Commons

MIR1236 is affected by Radon [PMID 23294299].